Possible Homo sapiens genes, matched automatically to the figure's text: SMAD3, SKP2, APC, SKP1, CDC34, CUL1, RBX1, PLK1, CDK4, PART1, ATR, ATM
Possible Mus musculus genes, matched automatically to the figure's text: Smad3, Skp2, Apc, Skp1, Cdc34, Cul1, Rbx1, Plk1, Cdk4, Cm, di, Atr, Atm

Caption: Cell cycle Role of SCF complex in cell cycle regulation which is the third scored pathway map in MetaCore enrichment analysis results. The Skp, Cullin, F-box containing complex (SCF complex) play critical roles in the ubiquitination of proteins involved in cell cycle regulation. Ubiquitin was down-regulated in stoke samples at 3, 5, 24 hours and overall stroke samples as compared with control. NEDD8 was up-regulated in stoke samples at 5 hours and overall stroke samples.
Paper: Identification of network-based biomarkers of cardioembolic stroke using a systems biology approach with time series data. Yung-Hao Wong, et al. BMC Syst Biol. 2015;9(Suppl 6):S4-S4. PMC4674888, F10
Pathway figure: Cell cycle Role of SCF complex in cell cycle regulation which is the third scored pathway map in MetaCore enrichment analysis results
